MNXR121220: N-terminal methionine N(alpha)-acetyltransferase NatE

Reaction: acetyl-CoA (MNXM1104266) + N-terminal L-methionyl-L-valine residue (MNXM163495) = N-terminal N(alpha)-acetyl-L-methionyl-L-valine residue (MNXM163511) + CoA (MNXM727276)
Not balanced or not checked.
EC numbers: 2.3.1.258 (N-terminal methionine N(alpha)-acetyltransferase NatE)

The same reaction in each source database:
- MetaCyc RXN-17868: acetyl-CoA + an N-terminal-L-methionyl-L-valyl-[protein] => an N-terminal Nalpha-acetyl-L-methionyl-L-valyl-[protein] + coenzyme A + H+
